FBXO34 (Homo sapiens): relations recorded in Comparative Toxicogenomics Database

FBXO34 is affected by 17beta-estradiol [PMID 22574217]; Resveratrol [PMID 23557933]; all-trans-retinoic acid [PMID 23724009, 23830798]; aristolochic acid A [PMID 33212167]; atrazine [PMID 22378314]; benzo[a]pyrene [PMID 26238291, 27901495]; benzo[a]pyrene diol epoxide I [PMID 20382639]; bisphenol A [PMID 31601247, 31715268, 34947998]; cisplatin [PMID 27392435]; cyclosporin A [PMID 20106945]; formaldehyde [PMID 20655997]; paracetamol [PMID 21420995, 22230336, 33387578]; phenobarbital [PMID 19159669]; sunitinib [PMID 31533062]; urethane [PMID 28818685]; valproic acid [PMID 29154799].